DCAF13: innate immunity interactions
Curated in InnateDB. Organism: Homo sapiens.

EED physically associates with DCAF13 (physical association). anti bait coimmunoprecipitation, epithelial cell, prostate gland, PMID 24457600